Relations of Homo sapiens FGF13 in Comparative Toxicogenomics Database, through Pathway Commons
Pathway Commons computed the links between genes from records about chemicals. Many just mean that two genes share a chemical or a treatment in the cited papers.

FGF13 has its expression controlled by NOG [PMID 27188386]; PPARA [PMID 19710929].
FGF13 is affected by 17beta-estradiol [PMID 18692832, 19619570, 22217510]; 2,3,7,8-tetrachlorodibenzodioxine [PMID 19619570, 33387578, 36370075]; 8-Br-cAMP [PMID 22079614]; Aflatoxin B2 alpha [PMID 30157460]; Arsenic [PMID 25304211]; CGP 52608 [PMID 28238834]; Glyphosate [PMID 31295307]; Lasiocarpine [PMID 32234424]; N(alpha)-methyl-L-tryptophan [PMID 31054353]; O-methyleugenol [PMID 32234424]; aflatoxin B1 [PMID 20106945, 27153756, 30157460, 32234424]; benzo[a]pyrene [PMID 19770486, 20064835, 20106945, 27901495, 32234424, 34015484]; bicalutamide [PMID 15638997]; bisphenol A [PMID 31601247]; butanal [PMID 26079696]; cadmium atom [PMID 21120746]; cyclosporin A [PMID 20106945]; dorsomorphin [PMID 27188386]; fulvestrant [PMID 31601247]; genistein [PMID 22228119]; microcystin-LR [PMID 29518473]; nickel atom [PMID 25583101]; norethisterone acetate [PMID 22217510]; paracetamol [PMID 26690555, 29067470, 33387578]; pirinixic acid [PMID 19710929].
FGF13 is affected by progesterone [PMID 18692832]; propanal [PMID 26079696]; sunitinib [PMID 31533062]; thapsigargin [PMID 19442820]; trichostatin A [PMID 24935251, 26272509, 27188386]; valproic acid [PMID 23179753, 25979313, 28001369].
FGF13 is in a complex with RORA.